Pathway figure: The Calvin Cycle pathway and its hypergraph representation.(A) The metabolic scheme of the Calvin Cycle, derived from the Database of Chloroplast/Photosynthesis Related Genes
Paper: Exploring photosynthesis evolution by comparative analysis of metabolic networks between chloroplasts and photosynthetic bacteria. Zhuo Wang, et al. BMC Genomics. 2006;7:100-100. PMC1524952, F5

Caption: The Calvin Cycle pathway and its hypergraph representation.(A) The metabolic scheme of the Calvin Cycle, derived from the Database of Chloroplast/Photosynthesis Related Genes. (B) An example of hypergraph representation of biochemical reactions. (C) Graph visualization of the Calvin Cycle pathway in (A), where the red nodes and yellow nodes represent enzymes and compounds respectively. ATP, ADP, H2O, H+, NAD+, NADP+, NADH, NADPH, Orthophosphate and Pyrophosphate have been omitted.
